Acbd6, acyl-CoA binding domain containing 6 (Rattus norvegicus)

Lipid-related gene in the LIPID MAPS Proteome Database (LMP013034). Gene ID 289125. UniProt Q5RJK8.

Alternate names: acyl-CoA-binding domain-containing protein 6; acyl-Coenzyme A binding domain containing 6;
Map Location: 13q21
Function: Binds long-chain acyl-coenzyme A molecules with a strong preference for unsaturated C18:1-CoA, lower affinity for unsaturated C20:4-CoA, and very weak affinity for saturated C16:0- CoA. Does not bind fatty acids (By similarity)
Similarity: Contains 1 ACB (acyl-CoA-binding) domain
Similarity: Contains 2 ANK repeats. {ECO:0000255 PROSITE- ProRule:PRU00023}.
Subcellular Location: Cytoplasm .
Subunit: Monomer
GO function: fatty-acyl-CoA binding (IEA); lipid binding (IEA)
GO component: cytoplasm (IEA)
Domains: Acyl-CoA-binding protein, ACBP; Ankyrin repeat; Ankyrin repeat-containing domain; FERM/acyl-CoA-binding protein, 3-helical bundle